Organism: Escherichia coli K-12 MG1655
General function: cytokinetic process
Specific function: Non-essential cell division protein that could be required for efficient cell constriction.

## Gene Ontology
Function: cell division site; cell septum; cytokinetic process; integral component of membrane; peptidoglycan binding; plasma membrane

Protein: Cell division protein DedD (dedD, b2314, UniProt P09549)